ModelSEED biochemistry: EC 5.6.1

4 reactions.

unnamed reaction (rxn42080): 2 H2O + 2 ATP + Inactive-lactyl-Coa-dehydratases + Reduced-flavodoxins <=> 2 ADP + 2 Phosphate + 3 H+ + Flavodoxins-Semiquinones + Lact-Coa. EC 5.6.1.k; MetaCyc EICOMP-RXN, RXN-19890, RXN-19891, RXN-19892, RXN-19894; not balanced as written (MI:C:17/H:21/N:4/O:9/P:1/R:-1|CI:-2)
unnamed reaction (rxn44404): H2O + ATP + Caseins <=> ADP + Phosphate + H+ + General-Protein-Substrates. EC 5.6.1.a, 5.6.1.b; MetaCyc RXN0-1061
unnamed reaction (rxn45423): H2O + ATP + General-Protein-Substrates <=> ADP + Phosphate + H+ + Caseins. EC 5.6.1.i; MetaCyc 3.6.4.8-RXN
unnamed reaction (rxn46169): H2O + ATP + Microtubules <=> ADP + Phosphate + H+ + Tubulin-Heterodimers. EC 5.6.1.12; MetaCyc 3.6.4.3-RXN; not balanced as written (CPDFORMERROR)